# AauR regulon

Organism: Pseudomonas putida KT2440
Source: CollecTF

Activated targets (4):
Operon PP_1071 to PP_1068
  - PP_1071: site CGTTCGGATAACCGAACGA at NC_002947.3:1226697-1226715, DNAse footprinting, EMSA, Multiple sequence alignment (MSA), PMID 18310026
  - PP_1070
  - PP_1069
  - PP_1068

Regulator gene: Q88RJ2
